Possible Homo sapiens genes, matched automatically to the figure's text: CASP2, BAD, TNF, FADD, CASP8, MCL1, BID, CASP3, CASP7, BAX, CASP9

Caption: Apoptosis pathways. Intrinsic stress (e.g., DNA damage and metabolic stress) induces the expression and/or activation of proapoptotic BH3-only proteins, which either suppress antiapoptotic BCL-2 family proteins or directly activate BAX and BAK (). BAX and BAK induce mitochondrial outer membrane permeabilization (MOMP). Upon MOMP, cytochrome c (Cyt. c) is released from the mitochondrial intermembrane space. The release of cytochrome c triggers the formation of apoptosome in the cytoplasm, which recruits and activates caspase-9. Active caspase-9 cleaves and activates effector caspases, caspases-3 and -7. Intrinsic stress also engages the formation of PIDDosome which is composed of PIDD, RAIDD, and caspase-2. Through proximity-induced activation, casapse-2 becomes active and cleaves BID. Once cleaved, BID (tBID: truncated BID) becomes an active BH3-only protein. Extrinsic stress (e.g., TNF and TRAIL) is mediated through the death receptor, which forms the DISC (Death Inducing Signaling Complex) with FADD and caspase-8. Active caspase-8 directly cleaves and activates effector caspases or triggers the intrinsic apoptosis pathway through BID cleavage. TNF; tumor necrosis factor, TRAIL; TNF-related apoptosis-inducing ligand.
Paper: Metabolic Regulation of Apoptosis in Cancer. K. Matsuura, et al. Int Rev Cell Mol Biol. ;327:43-87. PMC5819894, F2
Pathway figure: Apoptosis pathways
